Ortholog: centromere protein W
KEGG ortholog K26091
Symbol: CENPW

Functional classification
- KEGG Orthology (KO) > Brite Hierarchies > Protein families: genetic information processing > Chromosome and associated proteins
- Chromosome and associated proteins > Eukaryotic type > Centromeric chromatin formation proteins > Kinetochore proteins > Centromere proteins

Genes in model organisms
- Homo sapiens (human): CENPW
- Mus musculus (house mouse): Cenpw
- Rattus norvegicus (rat): Cenpwl1, Cenpw
- Danio rerio (zebrafish): cenpw
- Schizosaccharomyces pombe (fission yeast): wip1

References
- Lee S et al. Molecular cloning and functional analysis of a novel oncogene, cancer-upregulated gene 2 (CUG2). Biochem Biophys Res Commun 360:633-9 (2007) doi:10.1016/j.bbrc.2007.06.102
